MNXR180371: TR_met190_c_p

Reaction: L-fuculose 1-phosphate (MNXM731750) [side 1] = L-fuculose 1-phosphate (MNXM731750) [side 2]
Mass and charge balanced. Transport between compartments.

The same reaction in each source database:
- ModelSEED rxn33774 (TR_met190_c_p): L-Fuculose1-phosphate [inside] = L-Fuculose1-phosphate [outside]
